Curated chemical-gene interactions, Comparative Toxicogenomics Database
Organism: organism not stated

Interactions in context:
- the compound inhibits the reaction [EGF protein results in increased expression of SERPINE1 mRNA] (PMID 9012633)

Compound: Tyrphostins (MeSH D020032)
